Increased, glutamate leads to Activated, NMDA receptor
Key event relationship 1453, AOP-Wiki
Upstream event: Increased, glutamate
Downstream event: Activated, NMDA receptor

Part of:
- Molecular events lead to epilepsy (AOP 215)
- presynaptic neuron 1 activation to epilepsy (AOP 230)